leporin C (cpd48065) in ModelSEED biochemistry

formula C22H25NO2, charge 0, mass 335.445; SMILES C/C=C/[C@@H]1Oc2c(-c3ccccc3)c[nH]c(=O)c2[C@@H]2[C@H]1CCC[C@H]2C; InChIKey ZBTREMSWPKVXFU-XOUBBZGBSA-N

MetaCyc CPD-25618

Formed in:
- pre-leporin C => H2O + leporin C (rxn60023)
Consumed in:
- O2 + Reduced flavin + leporin C <=> H2O + 2 H+ + Flavin + leporin B (rxn57073)